Relations of Homo sapiens PMEL in Comparative Toxicogenomics Database, through Pathway Commons
This database curates links between chemicals and genes. Its gene-to-gene pairs are inferred by rule, often only because both genes are linked to the same chemical, so the cited papers may not show a direct effect.

PMEL has its expression controlled by INS [PMID 28628672]; NOG [PMID 27188386].
PMEL is affected by 17beta-estradiol [PMID 31614463]; 3-isobutyl-1-methyl-7H-xanthine [PMID 28628672]; 4,4'-sulfonyldiphenol [PMID 28628672]; 5-aza-2'-deoxycytidine [PMID 23300844]; FR900359 [PMID 37730182]; N-Nitrosopyrrolidine [PMID 32234424]; N-methyl-4-phenylpyridinium [PMID 24810058, 28801915]; S-(1,2-dichlorovinyl)-L-cysteine [PMID 35811015]; aflatoxin B1 [PMID 22100608]; all-trans-retinoic acid [PMID 21934132, 23724009]; benzo[a]pyrene [PMID 32234424]; bis(2-ethylhexyl) phthalate [PMID 31163220]; bisphenol A [PMID 25181051, 28628672, 31715268]; cisplatin [PMID 23300844, 27392435]; cytarabine [PMID 21198554]; dexamethasone [PMID 28628672]; dorsomorphin [PMID 27188386]; fluoxetine [PMID 37386098]; indometacin [PMID 28628672]; isotretinoin [PMID 20436886]; lipopolysaccharide [PMID 35811015]; lithium chloride [PMID 23527032]; methylmercury chloride [PMID 34089799]; paracetamol [PMID 22230336, 26690555, 33387578]; phenylmercury acetate [PMID 26272509, 27188386].
PMEL is affected by silicon dioxide [PMID 25895662]; sunitinib [PMID 31533062]; trichostatin A [PMID 26272509, 27188386]; valproic acid [PMID 19101580, 23179753, 25979313]; vemurafenib [PMID 26640592]; vorinostat [PMID 27188386].